Reaction: citalopram:oxygen oxidoreductase(deaminating)(flavin-containing)
KEGG reaction R08346

[Equation]
Citalopram + Oxygen + H2O <=> Citalopram aldehyde + Dimethylamine + Hydrogen peroxide

[Compounds]
H2O (C00001, H2O)
Oxygen (C00007, O2)
Hydrogen peroxide (C00027, H2O2)
Dimethylamine (C00543, C2H7N)
Citalopram (C07572, C20H21FN2O)
Citalopram aldehyde (C16612, C18H14FNO2)

[Substrate-product pairs]
Dimethylamine / Citalopram (RC01808)
Citalopram / Citalopram aldehyde (RC02226)
Oxygen / Hydrogen peroxide (RC02755)

[Pathways]
Drug metabolism - cytochrome P450 (map00982)

[Enzymes]
monoamine oxidase (EC 1.4.3.4)

[Orthologs]
monoamine oxidase (MAO, aofH, K00274): human MAOA, MAOB

[Comment]
monoamine oxidase
